Zilurgisertib fumarate (USAN)
KEGG drug D12548

[Properties]
* Formula: C30H38N4O3. C4H4O4. 2H2O
* Exact mass: 654.3265
* Mol weight: 654.75

[Efficacy]
* ALK2 protein activity inhibitor

[Targets]
* ACVR1 (ALK2)

[Pathways of the targets]
* Cytokine-cytokine receptor interaction (hsa04060)
* TGF-beta signaling pathway (hsa04350)
* Signaling pathways regulating pluripotency of stem cells (hsa04550)

[Classification]
* Target-based classification of drugs > Protein kinases > Receptor serine/threonine kinases (RSTK) > TGFBR1 family > ACVR1 (ALK2)

[Comment]
* Treatment of fibrodysplasia ossificans progressiva; Treatment of anemia due to myeloproliferative or myelodysplatic hematological disorders
* Chemical structure group: DG03259

[Cross-references]
* CAS: 2173390-29-7
* PubChem: 497620961
